Organism: Homo sapiens

Subunits
BAG family molecular chaperone regulator 3 (BAG3, UniProt O95817). Inhibits the chaperone activity of HSP70/HSC70 by promoting substrate release. Has anti-apoptotic activity.
Heat shock cognate 71 kDa protein (HSPA8, UniProt P11142). Acts as a repressor of transcriptional activation. Inhibits the transcriptional coactivator activity of CITED1 on Smad-mediated transcription. Chaperone. Component of the PRP19-CDC5L complex that forms an integral part of the spliceosome and is required for activating pre-mRNA splicing. May have a scaffolding role in the spliceosome assembly as it contacts all other components of the core complex. Binds bacterial lipopolysaccharide (LPS) et mediates LPS-induced inflammatory response, including TNF secretion by monocytes. Participates in the ER-associated degradation (ERAD) quality control pathway in conjunction with J domain-containing co-chaperones and the E3 ligase CHIP.
Heat shock protein beta-8 (HSPB8, UniProt Q9UJY1). Displays temperature-dependent chaperone activity.
E3 ubiquitin-protein ligase CHIP (STUB1, UniProt Q9UNE7), EC 2.3.2.27. E3 ubiquitin-protein ligase which targets misfolded chaperone substrates towards proteasomal degradation. Collaborates with ATXN3 in the degradation of misfolded chaperone substrates: ATXN3 restricting the length of ubiquitin chain attached to STUB1/CHIP substrates and preventing further chain extension. Ubiquitinates NOS1 in concert with Hsp70 and Hsp40. Modulates the activity of several chaperone complexes, including Hsp70, Hsc70 and Hsp90. Mediates transfer of non-canonical short ubiquitin chains to HSPA8 that have no effect on HSPA8 degradation. Mediates polyubiquitination of DNA polymerase beta (POLB) at 'Lys-41', 'Lys-61' and 'Lys-81', thereby playing a role in base-excision repair: catalyzes polyubiquitination by amplifying the HUWE1/ARF-BP1-dependent monoubiquitination and leading to POLB-degradation by the proteasome. Mediates polyubiquitination of CYP3A4. Ubiquitinates EPHA2 and may regulate the receptor stability and activity through proteasomal degradation. Acts as a co-chaperone for HSPA1A and HSPA1B chaperone proteins and promotes ubiquitin-mediated protein degradation (PubMed:27708256). Negatively regulates the suppressive function of regulatory T-cells (Treg) during inflammation by mediating the ubiquitination and degradation of FOXP3 in a HSPA1A/B-dependent manner (PubMed:23973223). Likely mediates polyubiquitination and downregulates plasma membrane expression of PD-L1/CD274, an immune inhibitory ligand critical for immune tolerance to self and antitumor immunity. Negatively regulates TGF-beta signaling by modulating the basal level of SMAD3 via ubiquitin-mediated degradation (PubMed:24613385).

Enzyme or complex: BAG3-HSC70-HSPB8-CHIP complex